A glycan

Properties
* Mass: 691.6
* Composition: (Gal)2 (GalNAc)1 (LFuc)1

The glycan described above: (Gal)2 (GalNAc)1 (LFuc)1
KEGG glycan G02288
